Armc2, Cfap43, Cfap44, Ccdc146 mouse PMID:35451961
GO-CAM causal activity model. Organism: Mus musculus.
Gene products: Armc2, Ccdc146, Cfap43, Cfap44

Activities:
1. activity of Cfap43 [mutant phenotype: PMID 35451961]
   occurs in: sperm [PMID 35451961]
   is causally upstream of or within cell morphogenesis [mutant phenotype: PMID 35451961]

2. activity of Cfap44 [mutant phenotype: PMID 35451961]
   occurs in: sperm [PMID 35451961]
   is causally upstream of or within cell morphogenesis [mutant phenotype: PMID 35451961]

3. activity of Ccdc146 [mutant phenotype: PMID 35451961]
   occurs in: sperm [PMID 35451961]
   is causally upstream of or within cell morphogenesis [mutant phenotype: PMID 35451961]

4. activity of Armc2 [mutant phenotype: PMID 35451961]
   is causally upstream of or within spermatogenesis [mutant phenotype: PMID 35451961]

5. activity of Cfap43 [mutant phenotype: PMID 35451961]
   is causally upstream of or within spermatogenesis [mutant phenotype: PMID 35451961]

6. activity of Cfap44 [mutant phenotype: PMID 35451961]
   is causally upstream of or within spermatogenesis [mutant phenotype: PMID 35451961]

7. activity of Ccdc146 [mutant phenotype: PMID 35451961]
   is causally upstream of or within spermatogenesis [mutant phenotype: PMID 35451961]

8. activity of Armc2 [mutant phenotype: PMID 35451961]
   is causally upstream of or within flagellated sperm motility [mutant phenotype: PMID 35451961]

9. activity of Cfap43 [mutant phenotype: PMID 35451961]
   is causally upstream of or within flagellated sperm motility [mutant phenotype: PMID 35451961]

10. activity of Cfap44 [mutant phenotype: PMID 35451961]
   is causally upstream of or within flagellated sperm motility [mutant phenotype: PMID 35451961]

11. activity of Ccdc146 [mutant phenotype: PMID 35451961]
   is causally upstream of or within flagellated sperm motility [mutant phenotype: PMID 35451961]